AZI2: innate immunity interactions
Curated in InnateDB. Organism: Homo sapiens.

AZI2 interacts with CALCOCO2 (physical association). coimmunoprecipitation, epithelial cell, embryonic kidney cell line, PMID 19820708; affinity chromatography technology, PMID 21903422
AZI2 interacts with TBK1 (physical association). tandem affinity purification, PMID 14743216; coimmunoprecipitation, epithelial cell, embryonic kidney cell line, PMID 19820708; affinity chromatography technology, PMID 21903422; affinity chromatography technology, PMID 14560022; affinity chromatography technology, PMID 17568778; affinity chromatography technology, PMID 23286385
AZI2 physically interacts with DDX58 (physical interaction). anti tag coimmunoprecipitation, kidney cell line, PMID 17142768; coimmunoprecipitation, epithelial cell, cervical cancer cell line, PMID 17142768
AZI2 physically interacts with IFIH1 (physical interaction). anti tag coimmunoprecipitation, kidney cell line, PMID 17142768
AZI2 physically interacts with MAVS (physical interaction). anti tag coimmunoprecipitation, kidney cell line, PMID 17142768
AZI2 physically interacts with TBK1 (physical interaction). coimmunoprecipitation, kidney cell line, PMID 14560022; two hybrid, PMID 14560022; pull down, epithelial cell, ovary, PMID 14560022
Complex of 12 interactors (physical association). anti tag coimmunoprecipitation, epithelial cell, embryonic kidney cell line, PMID 21903422
Complex of 22 interactors (physical association). anti tag coimmunoprecipitation, epithelial cell, embryonic kidney cell line, PMID 21903422
Complex of 3 interactors (phosphorylation; TBK1 as enzyme, TBK1 as enzyme target). in-gel kinase assay, kidney cell line, PMID 14560022
Complex of 9 interactors (physical association). anti tag coimmunoprecipitation, epithelial cell, embryonic kidney cell line, PMID 21903422
IKBKE physically interacts with AZI2 (physical interaction). coimmunoprecipitation, kidney cell line, PMID 14560022
Phosphorylation of AZI2 by TBK1 (phosphorylation; TBK1 as enzyme, AZI2 as enzyme target). in-gel kinase assay, kidney cell line, PMID 14560022
TICAM1 physically interacts with AZI2 (physical interaction). anti tag coimmunoprecipitation, kidney cell line, PMID 15611223; fluorescent resonance energy transfer, epithelial cell, cervical cancer cell line, PMID 17982077; coimmunoprecipitation, epithelial cell, cervical cancer cell line, PMID 15611223
TNFRSF1A physically interacts with AZI2 (physical interaction). coimmunoprecipitation, monocyte, histiocytic lymphoma cell, PMID 15485837
TRIM38 interacts with AZI2 (physical association). anti tag coimmunoprecipitation, epithelial cell, embryonic kidney cell line, PMID 22539786